# Poxviridae protein A2.5
KEGG ortholog K25964
Symbol: A2.5L

Pathways
- Virion - Orthopoxvirus (map03268)

Functional classification
- KEGG Orthology (KO) > Brite Hierarchies > Viral protein families > Viral proteins
- Viral proteins > dsDNA viruses > Poxviridae

References
- Senkevich TG et al. Expression of the vaccinia virus A2.5L redox protein is required for virion morphogenesis. Virology 300:296-303 (2002) PMID:12350360
